MNXR193732: plant 4alpha-monomethylsterol monooxygenase

Reaction: (24E)-24-ethylidenelophenol (MNXM1132782) + 6 a reduced b-type cytochrome (MNXM726611) + 3 O2 (MNXM735438) = (24E)-4alpha-carboxy-stigmasta-7,24(241)-dien-3beta-ol (MNXM1132785) + 6 an oxidized b-type cytochrome (MNXM726594) + 4 H2O (WATER)
Not balanced or not checked.
Compounds:
- (24E)-24-ethylidenelophenol (MNXM1132782; metacycM:CPD-24186), C30H50O, charge 0, SMILES C/C=C(\CC[C@@H](C)[C@H]1CC[C@H]2C3=CC[C@H]4[C@H](C)[C@@H](O)CC[C@]4(C)[C@H]3CC[C@]12C)C(C)C
- a reduced b-type cytochrome (MNXM726611; metacycM:Cytochromes-B-Reduced), C34H30FeN4O4*, charge -2, SMILES [*][Fe-2]123N4C5=CC6=[N+]1C(=CC1=C(C=C)C(C)=C(C=C7C(C)=C(CCC(=O)[O-])C(=[N+]72)C=C4C(CCC(=O)[O-])=C5C)N13)C(C)=C6C=C
- O2 (MNXM735438; chebi:15379), O2, charge 0, SMILES O=O
- (24E)-4alpha-carboxy-stigmasta-7,24(241)-dien-3beta-ol (MNXM1132785; metacycM:CPD-24189), C30H47O3, charge -1, SMILES C/C=C(\CC[C@@H](C)[C@H]1CC[C@H]2C3=CC[C@H]4[C@H](C(=O)[O-])[C@@H](O)CC[C@]4(C)[C@H]3CC[C@]12C)C(C)C
- an oxidized b-type cytochrome (MNXM726594; metacycM:Cytochromes-B-Oxidized), C34H30FeN4O4*, charge -1, SMILES [*][Fe-]123N4C5=CC6=[N+]1C(=CC1=C(C=C)C(C)=C(C=C7C(C)=C(CCC(=O)[O-])C(=[N+]72)C=C4C(CCC(=O)[O-])=C5C)N13)C(C)=C6C=C
- H2O (WATER; mnx:WATER), H2O, charge 0, SMILES [H]O[H]
EC numbers: 1.14.18.11 (plant 4alpha-monomethylsterol monooxygenase)

The same reaction in each source database:
- MetaCyc RXN-22203: (24E)-24-ethylidenelophenol + 6 a ferrocytochrome b5 + 3 dioxygen + 5 H+ => (24E)-4alpha-carboxy-stigmasta-7,24(241)-dien-3beta-ol + 6 a ferricytochrome b5 + 4 H2O
